Type: protein
Organism: Homo sapiens

Targets:
[this protein] up-regulates the quantity of ALDH1A1 by phosphorylation at Thr493, Thr267, Thr442. PMID 28193222
[this protein] up-regulates the activity of ALDH1A1 by phosphorylation at Thr267, Thr493, Thr442. PMID 28193222
[this protein] up-regulates the activity of ARPC1B by phosphorylation at Thr21. PMID 20603326
[this protein] up-regulates [this protein] by phosphorylation at Thr288. PMID 24867643
[this protein] stabilizes AURKAIP1 by phosphorylation at Ser70. PMID 17957726
[this protein] up-regulates BRCA1 by phosphorylation at Ser308. PMID 14990569
[this protein] up-regulates the activity of CBX3 by phosphorylation. PMID 23829974
[this protein] up-regulates the activity of CCNB1 by phosphorylation. PMID 30250494
[this protein] up-regulates CDC25B by phosphorylation at Ser353. PMID 16082213
[this protein] up-regulates the activity of CEP192 by phosphorylation. PMID 25042804
[this protein] up-regulates CETN2 by phosphorylation at Ser170. PMID 21731694
[this protein] up-regulates the quantity of CTNNB1 by phosphorylation at Ser552, Ser675. PMID 25217103
[this protein] stabilizes DLGAP5 by phosphorylation at Ser830, Ser627, Ser725, Ser757. PMID 15987997
[this protein] up-regulates the activity of EGFR by phosphorylation at Thr678, Ser1070. PMID 23520446
[this protein] up-regulates the activity of EIF4E by phosphorylation. PMID 28073841
[this protein] up-regulates the activity of ESR1 by phosphorylation at Ser305, Ser167. PMID 24166501
[this protein] up-regulates FADD by phosphorylation at Ser203. PMID 21978935
[this protein] up-regulates the activity of FANCA by phosphorylation at Ser165. PMID 27398318
[this protein] up-regulates the activity of GMNN by phosphorylation at Thr25. PMID 23695679
[this protein] up-regulates the activity of H3C1 by phosphorylation at Ser11. PMID 12588998
[this protein] up-regulates the activity of INCENP by phosphorylation. PMID 16824953
[this protein] up-regulates the activity of KCTD12 by phosphorylation at Ser243. PMID 28869606
[this protein] up-regulates the activity of KIF4A by phosphorylation at Thr799. PMID 31881080
[this protein] up-regulates LATS2 by phosphorylation at Ser380, Ser83. PMID 21822051, PMID 15147269
[this protein] up-regulates the activity of LDHB by phosphorylation at Ser162. PMID 31804482
[this protein] up-regulates the activity of LIMK1 by phosphorylation at Ser307. PMID 25090971, PMID 22214762
[this protein] up-regulates MAP9 by phosphorylation at Ser625. PMID 17925329
[this protein] up-regulates MAPRE3 by phosphorylation at Ser176. PMID 19696028
[this protein] up-regulates MBD3 by phosphorylation at Ser24, Ser85. PMID 12354758
[this protein] up-regulates the activity of MCRS1 by phosphorylation at Ser36. PMID 27192185
[this protein] up-regulates the activity of NEDD1 by phosphorylation at Ser405. PMID 31028180
[this protein] up-regulates the activity of NEDD9 by phosphorylation at Ser296. PMID 16184168
[this protein] stabilizes NSD2 by phosphorylation at Ser56. PMID 35389552
[this protein] up-regulates PARD3 by phosphorylation at Ser962. PMID 19812038
[this protein] up-regulates PLK1 by phosphorylation at Thr210. PMID 18615013
[this protein] up-regulates the activity of PTK2 by phosphorylation. PMID 25501815
[this protein] up-regulates the activity of RALA by phosphorylation at Ser194. PMID 21822277
[this protein] up-regulates the quantity of SECISBP2L by phosphorylation at Thr573. PMID 31314582
[this protein] up-regulates the activity of SGO1 by phosphorylation. PMID 16824953
[this protein] up-regulates the activity of SOX8 by phosphorylation at Ser327. PMID 32550913
[this protein] up-regulates the activity of SPAG5 by phosphorylation at Ser115. PMID 25009111
[this protein] up-regulates the activity of SPIN1 by phosphorylation at Ser124, Ser109. PMID 22258766
[this protein] up-regulates the activity of TACC3 by phosphorylation at Ser558. PMID 17545617
[this protein] up-regulates the activity of TIFA by phosphorylation at Thr9. PMID 28069801
[this protein] up-regulates the activity of TP53 by phosphorylation at Ser315. PMID 24173284
[this protein] up-regulates TP53 by phosphorylation at Ser106. PMID 23201157
[this protein] up-regulates the activity of TPX2 by phosphorylation at Ser121, Ser125. PMID 26240182
[this protein] up-regulates the activity of WDR62 by phosphorylation at Ser32, Ser33. PMID 25501809
[this protein] down-regulates the activity of ARHGEF2 by phosphorylation at Ser960. PMID 17488622
[this protein] destabilizes BCL2L11 by phosphorylation at Ser93, Ser94, Ser98. PMID 23912711
[this protein] down-regulates the quantity of BCL2L11 by phosphorylation. PMID 23912711
[this protein] down-regulates the activity of CENPE by phosphorylation. PMID 31881080
[this protein] down-regulates the activity of CFL1 by phosphorylation. PMID 27003257
[this protein] down-regulates the activity of FAF1 by phosphorylation at Ser291, Ser289. PMID 18790738
[this protein] down-regulates the activity of GSK3B by phosphorylation at Ser9. PMID 19060929
[this protein] down-regulates the activity of GSK3B/Axin/APC (complex) by phosphorylation. PMID 19060929
[this protein] down-regulates the activity of KIF2C by phosphorylation at Ser719. PMID 18434591
[this protein] down-regulates the activity of KNSTRN by phosphorylation. PMID 22535524
[this protein] destabilizes NDEL1 by phosphorylation at Ser251. PMID 17060449
[this protein] down-regulates the activity of NFKBIA by phosphorylation at Ser32. PMID 23993973
[this protein] destabilizes PHLDA1 by phosphorylation at Ser95. PMID 21807936
[this protein] down-regulates the activity of PIN1 by phosphorylation at Ser16. PMID 23970419
[this protein] down-regulates the activity of POU6F1 by phosphorylation at Ser197. PMID 31665313
[this protein] down-regulates RASSF1 by phosphorylation at Ser207, Thr206. PMID 17563743
[this protein] destabilizes SKI by phosphorylation at Ser326, Ser383. PMID 26138431
[this protein] down-regulates the activity of STMN1 by phosphorylation. PMID 33037191
[this protein] down-regulates TP53 by phosphorylation at Ser215. PMID 15469940
[this protein] down-regulates the activity of TP73 by phosphorylation at Ser235. PMID 22340593
[this protein] destabilizes VHL by phosphorylation. PMID 28114281
[this protein] acts, with unknown effect, on H3C1 by phosphorylation at Ser11. PMID 12234980
[this protein] acts, with unknown effect, on Histone H3 (protein family) by phosphorylation. PMID 12234980
[this protein] acts, with unknown effect, on TACC3 by phosphorylation at Ser34, Ser552. PMID 26134678
[this protein] acts, with unknown effect, on WWC1 by phosphorylation at Ser539. PMID 21878642

Regulator: AURKA
Identifier: O14965
Protein name: Aurora kinase A